Pathway: L-valine biosynthesis
Organism: Proteus mirabilis (strain HI4320)

Class: Amino-acid biosynthesis

Sub-pathway: L-valine from pyruvate
Step 2 of 4: Ketol-acid reductoisomerase (NADP(+)), gene ilvC (PMI3305), UniProt B4F1U6, EC 1.1.1.86
  (2R)-2,3-dihydroxy-3-methylbutanoate + NADP(+) = (2S)-2-acetolactate + NADPH + H(+) [RHEA:22068]
  (2R,3R)-2,3-dihydroxy-3-methylpentanoate + NADP(+) = (S)-2-ethyl-2-hydroxy-3-oxobutanoate + NADPH + H(+) [RHEA:13493]
  Cofactors: Mg(2+)
  Function: Involved in the biosynthesis of branched-chain amino acids (BCAA). Catalyzes an alkyl-migration followed by a ketol-acid reduction of (S)-2-acetolactate (S2AL) to yield (R)-2,3-dihydroxy-isovalerate. In the isomerase reaction, S2AL is rearranged via a Mg-dependent methyl migration to produce 3-hydroxy-3-methyl-2-ketobutyrate (HMKB). In the reductase reaction, this 2-ketoacid undergoes a metal-dependent reduction by NADPH to yield (R)-2,3-dihydroxy-isovalerate.
  Evidence for the pathway: by sequence model
Step 3 of 4: Dihydroxy-acid dehydratase, gene ilvD (PMI3302), UniProt B4F1U3, EC 4.2.1.9
  (2R)-2,3-dihydroxy-3-methylbutanoate => 3-methyl-2-oxobutanoate + H2O [RHEA:24809]
  (2R,3R)-2,3-dihydroxy-3-methylpentanoate => (S)-3-methyl-2-oxopentanoate + H2O [RHEA:27694]
  Cofactors: [2Fe-2S] cluster, Mg(2+)
  Evidence for the pathway: by sequence model
